Linalool degradation: steps and enzymes across species

Class: Terpene metabolism. Curated in 1 organisms.

Members:
- Linalool 8-monooxygenase (EC 1.14.14.84), 1 protein: linalool + 2 reduced [NADPH--hemoprotein reductase] + 2 O2 = (6E)-8-oxolinalool + 2 oxidized [NADPH--hemoprotein reductase] + 3 H2O + 2 H(+)
